A compound

Properties:
  Formula: C19H26O6
  Exact mass: 350.1729
  Mol weight: 350.41

Classification:
  Phytochemical compounds > Terpenoids > Sesquiterpenoids (C15) > Germacrenes

Name of this compound: Arctiopicrin
KEGG compound C09297

Cross-references:
  CAS: 19889-01-1
  PubChem: 11488
  ChEBI: 2810
  KNApSAcK: C00003215
  J-GLOBAL: J16.660J
